UBR1
Organism: Homo sapiens

Complexes listed under this subunit:
1. UBR1 x2 [PDB; PDB:5tdc, PDB:3ny1, PDB:9v0k]